Metabolic pathway network interaction
Untargeted Metabolomics to Go beyond the Canonical Effect of Acetylsalicylic Acid. Alessandro Di Minno, et al. J Clin Med. 2020 Jan;9(1):51. PMC7020007, F5

Metabolic pathway network interaction. Colored arrows represent the linear Pearson correlation of >0.3 among the identified metabolites (green: positive correlations; orange: negative correlations). The dark green lines refer to nominally significant correlations. The hexagons indicate metabolites (dark red: identified metabolites; light red: predicted metabolites), while the diamonds represent compound reactions (violet: reversible reactions; orange: irreversible reactions).
